Reaction: (R)-carnitine + 5Z,8Z,11Z-Eicosatrienoyl Coenzyme A = 3 H(+) + CoA + ACar 20:3
Mass and charge balanced.
Compounds:
- (R)-carnitine (MNXM1105737; chebi:16347), C7H15NO3, charge 0, SMILES C[N+](C)(C)C[C@H](O)CC(=O)[O-]
- 5Z,8Z,11Z-Eicosatrienoyl Coenzyme A (MNXM1371777; biggM:M00101), C41H68N7O17P3S, charge 0, SMILES CCCCCCCC/C=C\C/C=C\C/C=C\CCCC(=O)SCCNC(=O)CCNC(=O)[C@H](O)C(C)(C)COP(=O)(O)OP(=O)(O)OC[C@H]1O[C@@H](N2C=NC3=C2N=CN=C3N)C(O)C1OP(=O)(O)O
- H(+) (MNXM1; mnx:PROTON), H, charge 1, SMILES [H+]
- CoA (MNXM727276; chebi:57287), C21H32N7O16P3S, charge -4, SMILES CC(C)(COP(=O)([O-])OP(=O)([O-])OC[C@H]1O[C@@H](N2C=NC3=C2N=CN=C3N)[C@H](O)[C@@H]1OP(=O)([O-])[O-])[C@@H](O)C(=O)NCCC(=O)NCCS
- ACar 20:3 (MNXM744518; chebi:176732), C27H48NO4, charge 1, SMILES CCCCCCCC/C=C\C/C=C\C/C=C\CCCC(=O)OC(CC(=O)O)C[N+](C)(C)C

The same reaction in each source database:
- BiGG: Coenzyme A + 5Z,8Z,11Z-Eicosatrienoylcarnitine = L-Carnitine + 5Z,8Z,11Z-Eicosatrienoyl Coenzyme A

Names: Carnitine O-Palmitoyltransferase; Carnitine O-Acetyltransferase

Source identifiers: BiGG HMR_2693, BiGG HMR_2697
MetaNetX MNXR158572
